# (Kdo)-lipid IVA 3-deoxy-D-manno-octulosonic acid transferase
EC 2.4.99.13
Class: Transferases > Glycosyltransferases > Transferring other glycosyl groups
Systematic name: CMP-3-deoxy-beta-D-manno-oct-2-ulosonate:alpha-Kdo-(2->6)-[lipid IVA] 3-deoxy-D-manno-oct-2-ulosonate transferase (configuration-inverting)
Also called: waaA (gene name); kdtA (gene name); 3-deoxy-D-manno-oct-2-ulosonic acid transferase; 3-deoxy-manno-octulosonic acid transferase; (KDO)-lipid IVA 3-deoxy-D-manno-octulosonic acid transferase; CMP-3-deoxy-D-manno-oct-2-ulosonate:(Kdo)-lipid IVA 3-deoxy-D-manno-oct-2-ulosonate transferase; Kdo transferase (ambiguous)

[Reaction]
* CMP-beta-Kdo + an alpha-Kdo-(2->6)-[lipid IVA] = CMP + an alpha-Kdo-(2->4)-alpha-Kdo-(2->6)-[lipid IVA]

[Reactions in KEGG]
* 3-Deoxy-D-manno-octulosonyl-lipid IV(A) + CMP-3-deoxy-D-manno-octulosonate <=> KDO2-lipid IVA + CMP (R05074)
* 3-Deoxy-D-manno-octulosonyl-lipid IV(A) + CMP-3-deoxy-D-manno-octulosonate <=> Di[3-deoxy-D-manno-octulosonyl]-lipid IV(A) + CMP (R06285)

[Substrates]
* CMP-beta-Kdo; alpha-Kdo-(2->6)-[lipid IVA]

[Products]
* CMP; alpha-Kdo-(2->4)-alpha-Kdo-(2->6)-[lipid IVA]

[Pathways]
* Lipopolysaccharide biosynthesis (map00540)
* Metabolic pathways (map01100)

[Comment]
* The enzyme from Escherichia coli is bifunctional and transfers two 3-deoxy-D-manno-oct-2-ulosonate residues to lipid IVA (cf. EC 2.4.99.12 [lipid IVA 3-deoxy-D-manno-octulosonic acid transferase]) [1]. The enzymes from Chlamydia transfer three or more 3-deoxy-D-manno-oct-2-ulosonate residues and generate genus-specific epitopes [2].

[Orthologs]
* 3-deoxy-D-manno-octulosonic-acid transferase (kdtA, waaA, K02527): Arabidopsis KDTA; E. coli waaA

[History]
* EC 2.4.99.13 created 2010, modified 2011, modified 2021

[References]
* Belunis CJ and Raetz CR. Biosynthesis of endotoxins. Purification and catalytic properties of 3-deoxy-D-manno-octulosonic acid transferase from Escherichia coli. J Biol Chem 267:9988-97 (1992) PMID:1577828
* Lobau S et al. Molecular cloning, sequence analysis, and functional characterization of the lipopolysaccharide biosynthetic gene kdtA encoding 3-deoxy-alpha-D-manno-octulosonic acid transferase of Chlamydia pneumoniae strain TW-183. Mol Microbiol 18:391-9 (1995) PMID:8748024
* Schmidt H et al. Structural and mechanistic analysis of the membrane-embedded glycosyltransferase WaaA required for lipopolysaccharide synthesis. Proc Natl Acad Sci U S A 109:6253-8 (2012) PMID:22474366
